ModelSEED model template for microbial. Each reaction is followed by the functional roles that bring it into a model.

O2 + 2 2-Nitropropane <=> 2 Nitrite + 2 Acetone (rxn00019; gapfilling)
Benzoin <=> 2 Benzaldehyde (rxn00021; conditional)
2 Melitose <=> Sucrose + 1F-alpha-D-Galactosylraffinose (rxn00031; conditional)
O2 + 1,2-Bis(4-hydroxy-3-methoxyphenyl)ethylene <=> 2 Vanillin (rxn00034; conditional)
  requires: lignostilbene alphabeta-dioxygenase (EC 1.13.11.43)
H2O + Digallate <=> H+ + 2 Gallate (rxn00040; conditional)
H2O + Lecanoric acid <=> H+ + 2 Orsellinate (rxn00041; conditional)
2 Bilirubin-glucuronoside <=> Bilirubin + Bilirubin-bisglucuronoside (rxn00045; conditional)
2 Hydantoin-propionate <=> O2 + 2 4-Imidazolone-5-propanoate (rxn00050; gapfilling)
O2 + 2 Prostaglandin H2 <=> 2 PGG2 (rxn00053; gapfilling)
3 S-Adenosyl-L-methionine <=> 4 H+ + 3 5-Methylthioadenosine + Nicotianamine (rxn00055; conditional)
2 H2O + ATP <=> 2 Phosphate + AMP + 2 H+ (rxn00061; conditional)
H2O + ATP + H+ <=> NH3 + ITP (rxn00064; conditional)
NAD + 2 CoA <=> NADH + H+ + CoA-disulfide (rxn00067; conditional)
NAD + 2 GSH <=> NADH + H+ + Oxidized glutathione (rxn00070; conditional)
ATP + NADH <=> NADPH + ADP + H+ (rxn00078; conditional)
  requires: NADH kinase (EC 2.7.1.86)
NADPH + 2 Ferricytochrome <=> NADP + H+ + 2 Ferrocytochrome (rxn00079; conditional)
  requires: NADPH---hemoprotein reductase (EC 1.6.2.4)
NADPH + H2O2 + H+ <=> 2 H2O + NADP (rxn00084; conditional)
  requires: NADPH peroxidase (EC 1.11.1.2)
H2O + ADP + H+ <=> NH3 + IDP (rxn00093; conditional)
ATP + PPi <=> ADP + Triphosphate (rxn00104; gapfilling)
H2O + S-Adenosyl-L-methionine <=> H+ + 5-Methylthioadenosine + L-Homoserine (rxn00125; conditional)
S-Adenosyl-L-methionine <=> 5-Methylthioadenosine + 2-Aminobutan-4-olide (rxn00129; conditional)
H2O + P1,P2-Bis(5'-adenosyl) triphosphate <=> ADP + AMP + 2 H+ (rxn00135; gapfilling)
H2O + S-Adenosyl-homocysteine + H+ <=> NH3 + S-Inosyl-L-homocysteine (rxn00142; conditional)
H2O + H+ + 2,3-Diaminopropionate <=> 2 NH3 + Pyruvate (rxn00144; conditional)
H2O + H+ + O-Carbamoyl-L-serine <=> CO2 + 2 NH3 + Pyruvate (rxn00158; conditional)
erythro-3-Hydroxy-L-aspartate <=> NH3 + Oxaloacetate (rxn00253; conditional)
H2O + NAD + Glycine <=> NADH + NH3 + Glyoxalate + H+ (rxn00268; conditional)
H2O + NAD + N-(Carboxymethyl)-D-alanine <=> NADH + Pyruvate + Glycine + H+ (rxn00271; conditional)
H2O + NAD + Alanopine <=> NADH + Pyruvate + L-Alanine + H+ (rxn00280; conditional)
erythro-3-Hydroxy-L-aspartate <=> Glycine + Glyoxalate (rxn00335; conditional)
  requires: L-erythro-3-hydroxyaspartate aldolase (EC 4.1.3.14)
H2O + S-Succinylglutathione <=> Succinate + GSH + H+ (rxn00352; conditional)
H2O + L-Serine O-sulfate <=> NH3 + Pyruvate + Sulfate + H+ (rxn00382; conditional)
H2O + D-Glucose 6-sulfate <=> D-Glucose + Sulfate + H+ (rxn00384; conditional)
H2O + H+ + N-Acyl-L-aspartate <=> L-Aspartate + Carboxylic acid (rxn00390; conditional)
H2O + O2 + N6-Methyl-L-lysine <=> H2O2 + L-Lysine + Formaldehyde (rxn00434; conditional)
  requires: N6-methyl-lysine oxidase (EC 1.5.3.4)
H2O + NADP + N5-(L-1-Carboxyethyl)-L-ornithine <=> NADPH + Pyruvate + Ornithine + H+ (rxn00466; conditional)
H2O + L-Tryptophanamide <=> NH3 + L-Tryptophan (rxn00481; conditional)
NADPH + O2 + 3-Oxopropionyl-CoA <=> H2O + NADP + Malonyl-CoA (rxn00535; gapfilling)
H2O + D-Fructose 2,6-bisphosphate <=> Phosphate + D-fructose-6-phosphate (rxn00550; conditional)
H2O + Glycocyamine <=> Glycine + Urea (rxn00561; conditional)
H2O + N-Amidino-L-aspartate <=> L-Aspartate + Urea (rxn00563; conditional)
NADP + trans-1,2-Dihydrobenzene-1,2-diol <=> NADPH + H+ + Catechol (rxn00585; conditional)
  requires: trans-1,2-dihydrobenzene-1,2-diol dehydrogenase (EC 1.3.1.20)
H2O + Glycerophosphodiester <=> Alcohol + H+ + Glycerol-3-phosphate (rxn00622; conditional)
  requires: glycerophosphodiester phosphodiesterase (EC 3.1.4.46)
H2O + NAD + beta-Alanopine <=> NADH + Pyruvate + H+ + beta-Alanine (rxn00655; conditional)
H2O + 3-Guanidinopropanoate <=> Urea + beta-Alanine (rxn00662; conditional)
CoA + H+ + beta-Alanine <=> H2O + beta-Alanyl-CoA (rxn00663; gapfilling)
Phosphate + Laminariaceae <=> D-Glucose + Glucose-1-phosphate (rxn00699; conditional)
H+ + Uracil 5-carboxylate <=> CO2 + Uracil (rxn00716; conditional)
ATP + Anthranilate <=> PPi + N-Adenylylanthranilate (rxn00721; conditional)
Erythrulose 1-phosphate <=> Formaldehyde + Glycerone-phosphate (rxn00746; conditional)
H2O + Acylcholine <=> Carboxylic acid + Choline (rxn00757; conditional)
H2O + Biotin amide <=> NH3 + BIOT (rxn00794; conditional)
H2O + Oxaloacetate 4-methyl ester <=> Oxaloacetate + H+ + Methanol (rxn00845; conditional)
H2O + Methyl sulfate <=> Sulfate + H+ + Methanol (rxn00846; conditional)
H2O + NADP + L-Valine <=> NADPH + NH3 + H+ + 3-Methyl-2-oxobutanoate (rxn00901; conditional)
  requires: valine dehydrogenase (NADP+) (EC 1.4.1.8)
Acetate + H+ + Phenol <=> H2O + PACT (rxn00924; conditional)
H2O + N4-(Acetyl-beta-D-glucosaminyl)asparagine <=> N-Acetyl-D-glucosamine + L-Asparagine (rxn00936; conditional)
H2O + S-Ribosylhomocysteine <=> D-Ribose + Homocysteine (rxn00955; gapfilling)
Carboxymethyloxysuccinate <=> Fumarate + Glycolate (rxn00981; conditional)
  requires: carboxymethyloxysuccinate lyase (EC 4.2.99.12)
H2O + 2-Glyceride <=> Carboxylic acid + Glycerol (rxn00984; conditional)
ATP + Agmatine <=> ADP + H+ + N4-Phosphoagmatine (rxn01030; conditional)
Urea + Agmatine <=> H2O + 1,4-Diguanidinobutane (rxn01031; conditional)
H2O + Benzoylagmatine <=> Agmatine + Benzoate (rxn01038; conditional)
H+ + L-Valine <=> CO2 + Isobutylamine (rxn01046; conditional)
H2O + (S)-2-O-Sulfolactate <=> Sulfate + H+ + L-Lactate (rxn01055; gapfilling)
H2O + alpha-D-Glucuronoside <=> Alcohol + Glucuronate (rxn01078; conditional)
H2O + D-Glucurono-6,2-lactone <=> H+ + Glucuronate (rxn01082; conditional)
H2O + H+ + Ceramide <=> Carboxylic acid + Sphingoid (rxn01085; conditional)
H2O + Isoflurophate <=> 2 H+ + F- + Diisopropyl phosphate (rxn01118; conditional)
H2O + H+ + N-Acyl-D-glutamate <=> Carboxylic acid + D-Glutamate (rxn01155; conditional)
H2O + NADP + N-Methyl-L-alanine <=> NADPH + Pyruvate + H+ + Methanamine (rxn01158; conditional)
H2O + D-Glucose 6-sulfate <=> Sulfate + H+ + beta-D-Glucose (rxn01170; gapfilling)
H2O + NAD + Tauropine <=> NADH + Pyruvate + H+ + Taurine (rxn01232; conditional)
NAD + Butyrate <=> NADH + H+ + 2-Butenoate (rxn01237; conditional)
L-threo-3-Phenylserine <=> Glycine + Benzaldehyde (rxn01295; conditional)
  requires: phenylserine aldolase (EC 4.1.2.26)
H2O + N-Acetyl-O-acetylneuraminate <=> Acetate + H+ + Neu5Ac (rxn01321; conditional)
2 NADP + Tetrahydrobiopterin <=> 2 NADPH + 2 H+ + Biopterin (rxn01323; conditional)
NADP + D-mannitol, 1-(dihydrogenphosphate) <=> NADPH + H+ + D-mannose-6-phosphate (rxn01328; conditional)
  requires: mannose-6-phosphate 6-reductase (EC 1.1.1.224)
Acetyl-CoA + H2S <=> CoA + Thioacetate (rxn01349; conditional)
H2O + Phosphocreatine <=> Phosphate + Creatine (rxn01372; conditional)
  requires: phosphoamidase (EC 3.9.1.1)
ATP + Kanamycin A <=> ADP + H+ + Kanamycin 3'-phosphate (rxn01378; conditional)
  requires: kanamycin kinase (EC 2.7.1.95)
UDP-glucose + Pyridoxol <=> UDP + H+ + 5'-O-beta-D-Glucosylpyridoxine (rxn01399; conditional)
NAD + D-Carnitine <=> NADH + H+ + 3-Dehydrocarnitine (rxn01407; conditional)
  requires: (S)-carnitine 3-dehydrogenase (EC 1.1.1.254)
H2O + L-Carnitinamide <=> NH3 + Carnitine (rxn01408; conditional)
H+ + D-Galacturonate <=> H2O + D-Galacturonolactone (rxn01458; gapfilling)
L-Dopa <=> NH3 + Caffeate (rxn01498; gapfilling)
ATP + Xylitol <=> ADP + H+ + Xylitol 5-phosphate (rxn01540; conditional)
  requires: xylitol kinase (EC 2.7.1.122)
O2 + Quercetin <=> CO + 2-Protocatechoylphloroglucinolcarboxylate (rxn01555; conditional)
  requires: quercetin 2,3-dioxygenase (EC 1.13.11.24)
H2O + N-D-Ribosylpyrimidine <=> H+ + D-Ribose + Pyrimidine (rxn01563; conditional)
NADPH + O2 + H+ + L-Menthol <=> H2O + NADP + p-Menthane-3,8-diol (rxn01567; conditional)
UDP-glucose + L-Menthol <=> UDP + H+ + (-)-Menthyl O-beta-D-glucoside (rxn01568; conditional)
  requires: monoterpenol beta-glucosyltransferase (EC 2.4.1.127)
H2O + H+ + N-Acyl-D-aspartate <=> Carboxylic acid + D-Aspartate (rxn01569; conditional)
Quinate + Feruloyl-CoA <=> CoA + O-Feruloylquinate (rxn01572; conditional)
ATP + Streptomycin <=> PPi + 3''-Adenylylstreptomycin (rxn01594; conditional)
ATP + Streptomycin <=> ADP + H+ + Streptomycin 3''-phosphate (rxn01595; conditional)
(1-Hydroxycyclohexan-1-yl)acetyl-CoA <=> Acetyl-CoA + Cyclohexanone (rxn01599; conditional)
trans-Aconitate <=> cis-Aconitate (rxn01606; conditional)
  requires: aconitate Delta-isomerase (EC 5.3.3.7)
NAD + Mevalonic acid <=> NADH + H+ + Mevaldate (rxn01608; conditional)
  requires: mevaldate reductase (EC 1.1.1.32)
NADP + Mevalonic acid <=> NADPH + H+ + Mevaldate (rxn01609; conditional)
  requires: mevaldate reductase (NADPH) (EC 1.1.1.33)
UDP-glucose + (E)-Cinnamate <=> UDP + trans-Cinnamoyl beta-D-glucoside (rxn01614; conditional)
NADP + 1,2-Propanediol <=> NADPH + H+ + L-Lactaldehyde (rxn01617; conditional)
  requires: lactaldehyde reductase (NADPH) (EC 1.1.1.55)
H2O + L-5-Carboxymethylhydantoin <=> H+ + N-Carbamoyl-L-aspartate (rxn01638; conditional)
  requires: carboxymethylhydantoinase (EC 3.5.2.4)
Phosphate + N-D-Ribosylpyrimidine <=> H+ + Pyrimidine + Ribose 1-phosphate (rxn01650; conditional)
H2O + NTP <=> Phosphate + H+ + NDP (rxn01666; conditional)
H2O + Nebularine <=> D-Ribose + Purine (rxn01683; conditional)
Phosphate + Nebularine <=> Purine + Ribose 1-phosphate (rxn01684; conditional)
  requires: purine-nucleoside phosphorylase (EC 2.4.2.1)
H2O + H+ + Urethane <=> CO2 + NH3 + Ethanol (rxn01698; conditional)
NADP + Shikimate <=> NADPH + H+ + 5-Dehydroshikimate (rxn01741; gapfilling)
NADPH + O2 + Questin <=> NADP + Demethylsulochrin (rxn01744; conditional)
H2O + D-Xylono-1,4-lactone <=> H+ + D-Xylonate (rxn01752; conditional)
ATP + Phycite <=> ADP + H+ + D-Erythritol 4-phosphate (rxn01754; conditional)
NADP + Phycite <=> NADPH + H+ + D-Erythrulose (rxn01755; gapfilling)
NTP + Gentamicin <=> PPi + 6 H+ + 2''-Nucleotidylgentamicin (rxn01756; conditional)
NAD + D-Mannonate <=> NADH + H+ + D-Mannuronate (rxn01776; conditional)
  requires: mannuronate reductase (EC 1.1.1.131)
NADP + D-Mannonate <=> NADPH + H+ + D-Mannuronate (rxn01777; conditional)
  requires: mannuronate reductase (EC 1.1.1.131)
NADP + Hexadecanal <=> NADPH + H+ + 2-trans-Hexadecenal (rxn01782; conditional)
Malonyl-CoA + D-Tryptophan <=> CoA + H+ + N2-Malonyl-D-tryptophan (rxn01798; conditional)
NADPH + H+ + Testosterone <=> NADP + Androstenediol (rxn01810; gapfilling)
NADPH + O2 + H+ + Testosterone <=> H2O + NADP + 19-Hydroxytestosterone (rxn01811; gapfilling)
H2O + Trimetaphosphate <=> H+ + Triphosphate (rxn01813; conditional)
NADH + O2 + H+ + 3-Hydroxyphenylacetate <=> H2O + NAD + Homogentisate (rxn01821; conditional)
NAD + Lactaldehyde <=> NADH + H+ + 2-Oxopropanal (rxn01835; conditional)
  requires: aldehyde reductase (EC 1.1.1.21)
NADH + O2 + H+ + Toluol <=> H2O + NAD + Phenylcarbinol (rxn01852; gapfilling)
H2O + H+ + N-CBZ-glycine <=> CO2 + Glycine + Phenylcarbinol (rxn01853; conditional)
H2O + H+ + N(alpha)-Benzyloxycarbonyl-L-leucine <=> CO2 + L-Leucine + Phenylcarbinol (rxn01854; conditional)
NAD + Cyclopentanol <=> NADH + H+ + Cyclopentanone (rxn01855; conditional)
  requires: cyclopentanol dehydrogenase (EC 1.1.1.163)
NAD + Dinoprostone <=> NADH + H+ + (5Z,13E)-11alpha-Hydroxy-9,15-dioxoprost-13-enoate (rxn01880; conditional)
  requires: 15-hydroxyprostaglandin dehydrogenase (NAD+) (EC 1.1.1.141)
H2O + 2-Deoxy-D-glucose 6-phosphate <=> Phosphate + 2-Deoxy-D-glucose (rxn01883; conditional)
H2O + N-Acylneuraminate 9-phosphate <=> Phosphate + N-Acylneuraminate (rxn01890; conditional)
NADP + Coprostan-3-one <=> NADPH + H+ + Cholestenone (rxn01900; conditional)
NADP + 5alpha-Cholestan-3-one <=> NADPH + H+ + Cholestenone (rxn01901; conditional)
Styrene oxide <=> alpha-Tolualdehyde (rxn01904; conditional)
H2O + Glycerol 1,2-cyclic phosphate <=> H+ + Glycerol-3-phosphate (rxn01916; gapfilling)
NADP + PGF2a <=> NADPH + H+ + Prostaglandin D2 (rxn01942; conditional)
  requires: prostaglandin-F synthase (EC 1.1.1.188)
H2O + Deoxynucleoside 3'-phosphate <=> Phosphate + Deoxynucleoside (rxn01988; conditional)
NAD + Cholate <=> NADH + H+ + 3alpha,12alpha-Dihydroxy-7-oxo-5beta-cholanate (rxn02012; conditional)
  requires: 7alpha-hydroxysteroid dehydrogenase (EC 1.1.1.159)
NADP + Cholate <=> NADPH + H+ + 3alpha,7alpha-Dihydroxy-12-oxo-5beta-cholanate (rxn02013; conditional)
  requires: 12alpha-hydroxysteroid dehydrogenase (EC 1.1.1.176)
Cholate <=> H2O + 3alpha,12alpha-Dihydroxy-5beta-chol-6-enoate (rxn02016; gapfilling)
(R)-10-Hydroxystearate <=> H2O + Oleate (rxn02023; conditional)
H2O + Pterin <=> NH3 + Lumazine (rxn02024; conditional)
ATP + D-Hexose <=> ADP + H+ + D-Hexose 6-phosphate (rxn02042; conditional)
S-Adenosyl-L-methionine + Pyridine <=> S-Adenosyl-homocysteine + N-Methylpyridinium (rxn02054; conditional)
S-Adenosyl-L-methionine + Bergaptol <=> S-Adenosyl-homocysteine + Bergapten (rxn02068; conditional)
NADP + 4,5alpha-Dihydrocortisone <=> NADPH + H+ + Cortisone (rxn02069; conditional)
NAD + D-Iditol <=> NADH + H+ + D-Sorbose (rxn02073; conditional)
  requires: D-iditol 2-dehydrogenase (EC 1.1.1.15)
Flavanone <=> 2'-Hydroxychalcone (rxn02075; conditional)
H2O + Phloretin <=> H+ + Phloretate + Phloroglucinol (rxn02077; conditional)
NADP + Scytalone <=> NADPH + H+ + 1,3,6,8-Naphthalenetetrol (rxn02079; conditional)
  requires: tetrahydroxynaphthalene reductase (EC 1.1.1.252)
Scytalone <=> H2O + 1,3,8-Naphthalenertriol (rxn02080; conditional)
H2O + NADP + (+)-Medicarpin <=> NADPH + H+ + Vestitone (rxn02086; gapfilling)
H2O + Valeramide <=> NH3 + Valerate (rxn02105; conditional)
H2O + NAD + 2-Propyn-1-al <=> NADH + 2 H+ + Propynoate (rxn02106; conditional)
H2O + Aspirin <=> Acetate + H+ + SALC (rxn02108; conditional)
NAD + Borneol <=> NADH + H+ + (-)-Camphor (rxn02111; conditional)
  requires: (-)-borneol dehydrogenase (EC 1.1.1.227)
UDP-glucose + 4-Coumarate <=> UDP + H+ + 4-O-beta-D-Glucosyl-4-hydroxycinnamate (rxn02117; conditional)
NADH + O2 + H+ + Naphthalene <=> NAD + trans-1,2-Dihydronaphthalene-1,2-diol (rxn02124; gapfilling)
NAD + Tartronic acid <=> NADH + H+ + Oxomalonate (rxn02126; conditional)
  requires: hydroxymalonate dehydrogenase (EC 1.1.1.167)
NADP + 7,8-Dihydrobiopterin <=> NADPH + H+ + Sepiapterin (rxn02132; conditional)
  requires: sepiapterin reductase (EC 1.1.1.153)
S-Adenosyl-L-methionine + Xanthotoxol <=> S-Adenosyl-homocysteine + H+ + Methoxsalen (rxn02136; conditional)
H2O + 2 NADP + dTDPglucose <=> 2 NADPH + 3 H+ + dTDP-D-glucuronate (rxn02137; gapfilling)
dTDPglucose <=> dTDP-galactose (rxn02138; conditional)
H2O + Chlorogenate <=> H+ + Quinate + Caffeate (rxn02149; conditional)
NAD + (R)-2-Hydroxystearate <=> NADH + H+ + 2-Oxostearate (rxn02163; conditional)
  requires: (R)-2-hydroxy-fatty-acid dehydrogenase (EC 1.1.1.98)
NAD + (S)-2-Hydroxystearate <=> NADH + H+ + 2-Oxostearate (rxn02164; conditional)
  requires: (S)-2-hydroxy-fatty-acid dehydrogenase (EC 1.1.1.99)
NADPH + H+ + Cinnamaldehyde <=> NADP + Styrylcarbinol (rxn02189; conditional)
  requires: cinnamyl-alcohol dehydrogenase (EC 1.1.1.195)
H2O + 3'-Ribonucleotide <=> Phosphate + Ribonucleoside (rxn02195; conditional)
(2R,3S)-2,3-Dimethylmalate <=> H2O + Dimethylmaleic acid (rxn02203; gapfilling)
H2O + ATP + L-2-Aminoadipate <=> 2 Phosphate + alpha-Aminoadipoyl-C6-AMP (rxn02225; gapfilling)
Hexose + Phosphoramidate <=> NH3 + alpha-D-Hexose 1-phosphate (rxn02255; conditional)
NTP + Hexose 1-phosphate <=> PPi + NDP-hexose (rxn02256; gapfilling)
NADP + (R)-Pantolactone <=> NADPH + H+ + 2-Dehydropantolactone (rxn02259; conditional)
  requires: 2-dehydropantolactone reductase (A-specific) (EC 1.1.1.168) OR 2-dehydropantolactone reductase (B-specific) (EC 1.1.1.214)
NAD + 3beta-Hydroxy-delta5-steroid <=> NADH + H+ + 3-Oxo-delta5-steroid (rxn02272; conditional)
  requires: 3beta-hydroxy-Delta5-steroid dehydrogenase (EC 1.1.1.145)
H2O + Dihydroresorcinol <=> 5-Oxohexanoate (rxn02298; conditional)
NAD + 16alpha-Hydroxysteroid <=> NADH + H+ + 16-Oxosteroid (rxn02307; conditional)
  requires: 16alpha-hydroxysteroid dehydrogenase (EC 1.1.1.147)
NADP + 16alpha-Hydroxysteroid <=> NADPH + H+ + 16-Oxosteroid (rxn02308; conditional)
  requires: 16alpha-hydroxysteroid dehydrogenase (EC 1.1.1.147)
16alpha-Hydroxysteroid <=> 16beta-Hydroxysteroid (rxn02309; conditional)
  requires: 16-hydroxysteroid epimerase (EC 5.1.99.2)
S-Adenosyl-L-methionine + 11-O-Demethyl-17-O-deacetylvindoline <=> S-Adenosyl-homocysteine + H+ + Deacetylvindoline (rxn02310; conditional)
H2O + 3',5'-Cyclic nucleotide <=> H+ + Nucleoside 5'-phosphate (rxn02334; conditional)
  requires: 3',5'-cyclic-nucleotide phosphodiesterase (EC 3.1.4.17)
NADPH + O2 + H+ + 2-Hydroxycyclohexan-1-one <=> H2O + NADP + 6-Hydroxyhexan-6-olide (rxn02349; conditional)
ATP + H+ + DPG <=> ADP + Phosphate + cDPG (rxn02362; conditional)
NADP + Vermelone <=> NADPH + H+ + 1,3,8-Naphthalenertriol (rxn02381; conditional)
  requires: tetrahydroxynaphthalene reductase (EC 1.1.1.252)
NAD + 17alpha,20alpha-Dihydroxypregn-4-en-3-one <=> NADH + H+ + 17alpha-Hydroxyprogesterone (rxn02383; gapfilling)
NADPH + O2 + H+ + N,N-Dimethylaniline <=> H2O + NADP + N,N-Dimethylaniline N-oxide (rxn02398; conditional)
Octopamine => NH3 + 4-Hydroxyphenylacetaldehyde (rxn02411; conditional)
1-(4-Hydroxyphenyl)-2-(methylamino)ethanol <=> Methanamine + 4-Hydroxyphenylacetaldehyde (rxn02412; conditional)
H2O + L-methylmalonyl-CoA <=> CoA + H+ + Methylmalonate (rxn02425; conditional)
H2O + N4-(Acetyl-beta-D-glucosaminyl)asparagine <=> L-Aspartate + H+ + N-Acetyl-beta-D-glucosaminylamine (rxn02452; conditional)
H2O + 2',3'-Cyclic nucleotide <=> H+ + Nucleoside 2'-phosphate (rxn02453; conditional)
H2O + 2',3'-Cyclic nucleotide <=> H+ + Nucleoside 3'-phosphate (rxn02454; conditional)
NAD + 3-(3,5-Diiodo-4-hydroxyphenyl)lactate <=> NADH + H+ + 3,5-Diiodo-4-hydroxyphenylpyruvate (rxn02459; conditional)
  requires: diiodophenylpyruvate reductase (EC 1.1.1.96)
H2O + 1,8-Diazacyclotetradecane-2,9-dione <=> N-(6-Aminohexanoyl)-6-aminohexanoate (rxn02468; conditional)
O2 + 1-Hydroxy-2-naphthoate <=> H+ + trans-2'-Carboxybenzalpyruvate (rxn02482; conditional)
  requires: 1-hydroxy-2-naphthoate 1,2-dioxygenase (EC 1.13.11.38)
NAD + 1-Acyl-2-oleoyl-sn-glycero-3-phosphocholine <=> NADH + H+ + 1-Acyl-2-linoleoyl-sn-glycero-3-phosphocholine (rxn02486; conditional)
NADH + O2 + H+ + 1-Acyl-2-oleoyl-sn-glycero-3-phosphocholine <=> H2O + NAD + 1-Acyl-2-[(S)-12-hydroxyoleoyl]-sn-glycero-3-phosphocholine (rxn02487; conditional)
H2O + D-Galactosyl-D-galactosyl-D-glucosyl-N-acylsphingosine <=> Galactose + LacCer (rxn02492; gapfilling)
NADP + 3alpha,7alpha,12beta-Trihydroxy-5beta-cholanate <=> NADPH + H+ + 3alpha,7alpha-Dihydroxy-12-oxo-5beta-cholanate (rxn02498; conditional)
  requires: 12beta-hydroxysteroid dehydrogenase (EC 1.1.1.238)
NAD + Sequoyitol <=> NADH + H+ + D-5-O-Methyl-2,3,5/4,6-pentahydroxycyclohexanone (rxn02500; conditional)
  requires: sequoyitol dehydrogenase (EC 1.1.1.143)
NAD + 5beta-Cholestane-3alpha,7alpha,12alpha,26-tetrol <=> NADH + H+ + 3alpha,7alpha,12alpha-Trihydroxy-5beta-cholestan-26-al (rxn02506; conditional)
  requires: cholestanetetraol 26-dehydrogenase (EC 1.1.1.161)
NADP + PGI2 <=> NADPH + H+ + (5Z,13E)-6,9alpha-Epoxy-11alpha-hydroxy-15-oxoprosta-5,13-dienoate (rxn02513; conditional)
  requires: 15-hydroxyprostaglandin-I dehydrogenase (NADP+) (EC 1.1.1.231)
UDP-glucose + CH3-N(O)=N-CH2OH <=> UDP + H+ + Cycasin (rxn02530; conditional)
UDP-glucose + Daphnetin <=> UDP + H+ + Daphnin (rxn02531; conditional)
  requires: o-dihydroxycoumarin 7-O-glucosyltransferase (EC 2.4.1.104)
H+ + Tropine + Tropate <=> H2O + Daturine (rxn02543; gapfilling)
UDP-glucose + Alizarin <=> UDP + H+ + 1-Hydroxy-2-(beta-D-glucosyloxy)-9,10-anthraquinone (rxn02550; conditional)
  requires: alizarin 2-beta-glucosyltransferase (EC 2.4.1.103)
H2O + N-Feruloylglycine <=> Glycine + Ferulate (rxn02555; conditional)
NAD + Indan-1-ol <=> NADH + H+ + Indanone (rxn02558; conditional)
  requires: indanol dehydrogenase (EC 1.1.1.112)
NADP + Indan-1-ol <=> NADPH + H+ + Indanone (rxn02559; conditional)
  requires: indanol dehydrogenase (EC 1.1.1.112)
NADP + L-Xylose <=> NADPH + H+ + L-Xylono-1,4-lactone (rxn02560; conditional)
  requires: L-xylose 1-dehydrogenase (EC 1.1.1.113)
2 H2O + Ricinine <=> NH3 + 3-Carboxy-4-methoxy-N-methyl-2-pyridone (rxn02567; conditional)
ATP + Viomycin <=> ADP + H+ + O-Phosphoviomycin (rxn02576; conditional)
H2O + Cetraxate benzyl ester <=> H+ + Phenylcarbinol + Cetraxate (rxn02579; conditional)
H2O + N-Methylhexanamide <=> Methanamine + Hexanoate (rxn02584; conditional)
Kievitone hydrate <=> H2O + Kievitone (rxn02586; conditional)
2 H2O + Evodin <=> 2 H+ + Limonoate (rxn02588; gapfilling)
ATP + CoA + Phytanate <=> PPi + AMP + Phytanoyl-CoA (rxn02594; conditional)
S-Adenosyl-L-methionine + O-Demethylpuromycin <=> S-Adenosyl-homocysteine + H+ + Puromycin (rxn02595; conditional)
NADH + O2 + H+ + Taxifolin <=> H2O + NAD + 2,3-Dihydrogossypetin (rxn02599; conditional)
NADPH + O2 + H+ + Taxifolin <=> H2O + NADP + 2,3-Dihydrogossypetin (rxn02600; conditional)
Mandelonitrile + Vicianose <=> H2O + (R)-Vicianin (rxn02604; conditional)
NADP + Coformycin <=> NADPH + H+ + 8-Oxocoformycin (rxn02606; conditional)
  requires: 8-oxocoformycin reductase (EC 1.1.1.235)
D-Fuconate <=> H2O + 2-Dehydro-3-deoxy-D-fuconate (rxn02608; conditional)
5alpha-Ergosta-7,22-diene-3beta,5-diol <=> H2O + Ergosterol (rxn02612; conditional)
Ergosterol <=> Vitamin D2 (rxn02613; gapfilling)
UDP-glucose + Gibberellin <=> UDP + H+ + Gibberellin 2-O-beta-D-glucoside (rxn02614; conditional)
H2O + 2,1' dianhydride <=> Inulobiose (rxn02615; conditional)
  requires: difructose-anhydride synthase (EC 3.2.1.134)
NADPH + O2 + H+ + Albendazole <=> H2O + NADP + Albendazole S-oxide (rxn02635; conditional)
NADP + Chlordecone alcohol <=> NADPH + H+ + Kepone (rxn02637; conditional)
  requires: chlordecone reductase (EC 1.1.1.225)
(24R,28R)-Fucosterol epoxide <=> Acetaldehyde + Desmosterol (rxn02643; conditional)
  requires: fucosterol-epoxide lyase (EC 4.1.2.33)
H+ + Octadecanal <=> CO + Heptadecane (rxn02647; conditional)
  requires: octadecanal decarbonylase (EC 4.1.99.5)
S-Adenosyl-L-methionine + Isoorientin <=> S-Adenosyl-homocysteine + H+ + Isoscoparin (rxn02649; conditional)
  requires: isoorientin 3'-O-methyltransferase (EC 2.1.1.78)
H2O + NAD + (2S)-2-{[1-(R)-Carboxyethyl]amino}pentanoate <=> NADH + Pyruvate + H+ + L-Norvaline (rxn02650; conditional)
CoA + H+ + (2S,3S)-2-Hydroxytridecane-1,2,3-tricarboxylate <=> H2O + Oxaloacetate + Lauroyl-CoA (rxn02652; conditional)
O2 + 2 H+ + Rifamycin B <=> H2O2 + Rifamycin O (rxn02653; conditional)
  requires: rifamycin-B oxidase (EC 1.10.3.6)
H2O + Stipitatonate <=> CO2 + H+ + Stipitatate (rxn02656; conditional)
NAD + (+)-cis-Sabinol <=> NADH + H+ + (+)-Sabinone (rxn02659; conditional)
  requires: (+)-sabinol dehydrogenase (EC 1.1.1.228)
S-Adenosyl-L-methionine + 2-Iodophenol <=> S-Adenosyl-homocysteine + H+ + 2-Iodophenol methyl ether (rxn02660; conditional)
H+ + 3-Oxododecanoate <=> CO2 + 2-Undecanone (rxn02661; conditional)
NADP + 7beta-Hydroxysteroid <=> NADPH + H+ + 7-Oxosteroid (rxn02665; conditional)
  requires: 7beta-hydroxysteroid dehydrogenase (NADP+) (EC 1.1.1.201)
NADH + H+ + Asparagusate <=> NAD + 3-Mercapto-2-mercaptomethylpropanoate (rxn02668; conditional)
NAD + 23,24-Dihydrocucurbitacin <=> NADH + H+ + Cucurbitacin (rxn02670; conditional)
NADP + 23,24-Dihydrocucurbitacin <=> NADPH + H+ + Cucurbitacin (rxn02671; conditional)
Cycloartenol <=> Zymosterol + Propene (rxn02672; gapfilling)
ATP + D-Hamamelose <=> ADP + H+ + D-Hamamelose 2(1)-phosphate (rxn02673; conditional)
ATP + Hygromycin B <=> ADP + H+ + 7''-O-Phosphohygromycin (rxn02674; conditional)
H2O + Nonane-4,6-dione <=> H+ + Butyrate + 2-Pentanone (rxn02683; conditional)
Isopiperitenone <=> Piperitenone (rxn02684; conditional)
NAD + 5,12-Dihydroxanthommatin <=> NADH + H+ + Xanthommatin (rxn02686; conditional)
NAD + (R)-Mandelate <=> NADH + H+ + Benzoylformate (rxn02687; conditional)
NAD + (S)-Mandelate <=> NADH + H+ + Benzoylformate (rxn02689; gapfilling)
H2O + H+ + Blasticidin S <=> NH3 + Deaminohydroxyblasticidin S (rxn02694; conditional)
H2O + Diketopiperazine <=> Glycylglycine (rxn02700; conditional)
NADPH + O2 + H+ + Indolelactate <=> H2O + NADP + 6-Hydroxyindolelactate (rxn02701; gapfilling)
ATP + Volemulose <=> ADP + H+ + Sedoheptulose 1-phosphate (rxn02703; conditional)
NADP + (2S)-Flavan-4-ol <=> NADPH + H+ + (2S)-Flavanone (rxn02709; conditional)
  requires: flavanone 4-reductase (EC 1.1.1.234)
CoA + H+ + (3S,4S)-3-Hydroxytetradecane-1,3,4-tricarboxylate <=> H2O + 2-Oxoglutarate + Lauroyl-CoA (rxn02721; conditional)
NAD + Leukotriene B4 <=> NADH + H+ + 12-Keto-LTB4 (rxn02724; gapfilling)
NADP + Leukotriene B4 <=> NADPH + H+ + 12-Keto-LTB4 (rxn02725; gapfilling)
H2O + Leukotriene C4 <=> L-Glutamate + LTD4 (rxn02727; conditional)
NAD + 1,2-Dihydrosantonin <=> NADH + H+ + alpha-Santonin (rxn02738; conditional)
NADP + 1,2-Dihydrosantonin <=> NADPH + H+ + alpha-Santonin (rxn02739; conditional)
H2O + 1-Methyladenosine <=> D-Ribose + 1-Methyladenine (rxn02741; conditional)
NAD + 10-Hydroxydecanoate <=> NADH + H+ + 10-Oxodecanoate (rxn02742; conditional)
  requires: omega-hydroxydecanoate dehydrogenase (EC 1.1.1.66)
NADP + 3-Nitropropanoate <=> NADPH + H+ + 3-Nitroacrylate (rxn02753; conditional)
H2O + Glycyrrhizin <=> Enoxolone + 1,2-beta-D-Glucuronosyl-D-glucuronate (rxn02755; conditional)
NADP + 3-Methyloxindole <=> NADPH + H+ + 3-Methyleneoxindole (rxn02763; conditional)
NAD + 2-Butyne-1,4-diol <=> NADH + H+ + 4-Hydroxy-2-butynal (rxn02785; conditional)
  requires: 2-alkyn-1-ol dehydrogenase (EC 1.1.1.165)
Sinapoyl-CoA + Tartronic acid <=> CoA + Sinapoyltartronate (rxn02787; conditional)
H2O + 3-(ADP)-2-phosphoglycerate <=> Phosphate + 3-(ADP)-glycerate (rxn02790; conditional)
CO2 + 4-Guanidinobutanal <=> H+ + 2-Oxoarginine (rxn02817; gapfilling)
H2O + Digalactosylceramide <=> Galactose + Cerebroside (rxn02822; gapfilling)
S-Adenosyl-L-methionine + Phenylethanolamine <=> S-Adenosyl-homocysteine + H+ + N-Methylphenylethanolamine (rxn02833; conditional)
NAD + 2-Deoxy-D-gluconate <=> NADH + H+ + 3-Dehydro-2-deoxy-D-gluconate (rxn02842; conditional)
  requires: 2-deoxy-D-gluconate 3-dehydrogenase (EC 1.1.1.125)
Malonyl-CoA + 3,4-Dichloroaniline <=> CoA + N-(3,4-Dichlorophenyl)-malonamate (rxn02843; conditional)
H2O + 4-Acetamidobutanoyl-CoA <=> Acetate + 4-Aminobutanoyl-CoA (rxn02847; conditional)
L-Glutaminyl-peptide <=> NH3 + 5-Oxoprolyl-peptide (rxn02849; conditional)
2 NADP + (+/-)-trans-Acenaphthene-1,2-diol <=> 2 NADPH + 2 H+ + Acenaphthoquinone (rxn02850; conditional)
  requires: trans-acenaphthene-1,2-diol dehydrogenase (EC 1.10.1.1)
O-Acetyl-L-serine + 3,4-Dihydroxypyridine <=> Acetate + H+ + 3-(3,4-Dihydroxypyridin-1-yl)-L-alanine (rxn02862; conditional)
NADP + 3alpha-Hydroxyglycyrrhetinate <=> NADPH + H+ + 3-Oxoglycyrrhetinate (rxn02868; conditional)
  requires: 3alpha-hydroxyglycyrrhetinate dehydrogenase (EC 1.1.1.230)
(3Z)-Dodecenoyl-CoA <=> (2E)-Dodecenoyl-CoA (rxn02869; conditional)
  requires: dodecenoyl-CoA isomerase (EC 5.3.3.8)
NADP + Ethyl (R)-3-hydroxyhexanoate <=> NADPH + H+ + Ethyl butyrylacetate (rxn02872; conditional)
  requires: (R)-3-hydroxyacid-ester dehydrogenase (EC 1.1.1.279)
NADP + Ethyl (S)-3-hydroxyhexanoate <=> NADPH + H+ + Ethyl butyrylacetate (rxn02873; conditional)
  requires: (S)-3-hydroxyacid-ester dehydrogenase (EC 1.1.1.280)
UDP-glucose + Hydroxyanthraquinone <=> UDP + H+ + Glucosyloxyanthraquinone (rxn02874; conditional)
H2O + N-Acetylmuramoyl-Ala <=> L-Alanine + N-Acetyl-D-muramoate (rxn02875; conditional)
H2O + Bz-Arg-p-nitroanilide <=> H+ + p-Nitroaniline + N-Benzoyl-D-arginine (rxn02876; conditional)
H2O + Phorbol-12,13-dibutyrate <=> H+ + Butyrate + Phorbol 13-butanoate (rxn02879; conditional)
UDP-glucose + 13-Hydroxydocosanoate <=> UDP + H+ + 13-beta-D-Glucosyloxydocosanoate (rxn02880; conditional)
H+ + 5-Carboxy-2-oxohept-3-enedioate <=> CO2 + 2-Oxohept-3-enedioate (rxn02884; conditional)
H+ + 3-Hydroxy-L-glutamate <=> CO2 + GABOB (rxn02886; conditional)
2 H2O + 4-Chlorobenzyl cyanide <=> NH3 + 4-Chlorophenylacetate (rxn02891; conditional)
  requires: arylacetonitrilase (EC 3.5.5.5)
H2O + 4-Methylumbelliferyl acetate <=> Acetate + H+ + Hymecromone (rxn02892; conditional)
Tetrahydroxypteridine <=> Xanthine-8-carboxylate (rxn02902; conditional)
(S)-4-Hydroxymandelate <=> (R)-4-Hydroxymandelate (rxn02904; conditional)
NADP + 21-Hydroxypregnenolone <=> NADPH + H+ + DOC (rxn02906; gapfilling)
16alpha-Hydroxyprogesterone <=> H2O + 16-Dehydroprogesterone (rxn02908; conditional)
H2O + 2-Carboxy-D-arabinitol 1-phosphate <=> Phosphate + 2-Carboxy-D-arabinitol (rxn02909; conditional)
S-Adenosyl-L-methionine + Isobutyraldehyde oxime <=> S-Adenosyl-homocysteine + H+ + 2-Methylpropanal O-methyloxime (rxn02910; conditional)
NAD + (S)-3-(Imidazol-5-yl)lactate <=> NADH + 2 H+ + Imidazole pyruvate (rxn02923; conditional)
  requires: 3-(imidazol-5-yl)lactate dehydrogenase (EC 1.1.1.111)
NADP + (S)-3-(Imidazol-5-yl)lactate <=> NADPH + 2 H+ + Imidazole pyruvate (rxn02924; conditional)
  requires: 3-(imidazol-5-yl)lactate dehydrogenase (EC 1.1.1.111)
H2O + Dioctyl phthalate <=> H+ + 2-Ethyl-1-hexanol + 2-Ethylhexyl phthalate (rxn02932; conditional)
H+ + 3-Phospho-D-erythronate <=> H2O + Phosphoenol-4-deoxy-3-tetrulosonate (rxn02936; conditional)
NAD + Propane-1,2-diol 1-phosphate <=> NADH + H+ + Acetol phosphate (rxn02958; conditional)
  requires: propanediol-phosphate dehydrogenase (EC 1.1.1.7)
CO2 + Ciliatine <=> H+ + Phosphonoalanine (rxn02960; gapfilling)
NADP + 7alpha-Hydroxycholesterol <=> NADPH + H+ + 7alpha-Hydroxycholest-4-en-3-one (rxn02973; conditional)
  requires: cholest-5-ene-3beta,7alpha-diol 3beta-dehydrogenase (EC 1.1.1.181)
H2O + Methyl-2-alpha-L-fucopyranosyl-beta-D-galactoside <=> L-Fucose + Methyl beta-D-galactoside (rxn02977; conditional)
N-Hydroxy-4-acetylaminobiphenyl <=> N-Acetoxy-4-aminobiphenyl (rxn02978; conditional)
H2O + NADP + Methyl yellow <=> NADPH + H+ + 4-(Dimethylamino)phenylazoxybenzene (rxn02995; conditional)
NAD + trans-4-Hydroxycyclohexanecarboxylate <=> NADH + H+ + 4-Oxocyclohexanecarboxylate (rxn02999; conditional)
  requires: 4-hydroxycyclohexanecarboxylate dehydrogenase (EC 1.1.1.226)
H2O + S-Methyl-3-phospho-1-thio-D-glycerate <=> Phosphate + S-Methyl-1-thio-D-glycerate (rxn03002; conditional)
NAD + Androstan-3alpha,17beta-diol <=> NADH + H+ + Androstanolone (rxn03008; conditional)
  requires: 3alpha(or 20beta)-hydroxysteroid dehydrogenase (EC 1.1.1.53)
NAD + Thiomorpholine 3-carboxylate <=> NADH + 2 H+ + 3,4-Dehydrothiomorpholine-3-carboxylate (rxn03014; conditional)
NADP + Thiomorpholine 3-carboxylate <=> NADPH + 2 H+ + 3,4-Dehydrothiomorpholine-3-carboxylate (rxn03015; conditional)
NADP + 5alpha-Androstan-3beta,17beta-diol <=> NADPH + H+ + Androstanolone (rxn03017; conditional)
  requires: 3beta(or 20alpha)-hydroxysteroid dehydrogenase (EC 1.1.1.210)
3,5-Dichloro-2,5-dihydro-2-oxofuran-5-acetate <=> H+ + 2,4-Dichloro-cis,cis-muconate (rxn03018; conditional)
PPi + 2,4-Dioxotetrahydropyrimidine D-ribonucleotide <=> PRPP + 2,4-Dioxotetrahydropyrimidine (rxn03019; conditional)
UDP-glucose + Sarsasapogenin <=> UDP + H+ + (25S)-5beta-Spirostan-3beta-ol 3-O-beta-D-glucoside (rxn03029; conditional)
p-Nitrophenyl-3-ketovalidamine <=> p-Nitroaniline + 5D-(5/6)-5-C-(Hydroxymethyl)-2,6-dihydroxy-2-cyclohexen-1-one (rxn03032; conditional)
NADP + Benzyl (2R,3S)-2-methyl-3-hydroxybutanoate <=> NADPH + H+ + Benzyl 2-methyl-3-oxobutanoate (rxn03033; conditional)
  requires: benzyl-2-methyl-hydroxybutyrate dehydrogenase (EC 1.1.1.217)
H2O + Glycoprotein N-acetyl-D-glucosaminyl-phospho-D-mannose <=> H+ + N-Acetyl-D-glucosamine + Glycoprotein phospho-D-mannose (rxn03036; conditional)
NADP + Diethyl (2R,3R)-2-methyl-3-hydroxysuccinate <=> NADPH + H+ + Diethyl oxalpropionate (rxn03045; conditional)
  requires: diethyl 2-methyl-3-oxosuccinate reductase (EC 1.1.1.229)
ATP + Guanidinoethyl methyl phosphate <=> ADP + H+ + N'-Phosphoguanidinoethyl methyl phosphate (rxn03046; conditional)
S-Adenosyl-L-methionine + 3,3',4',5,7,8-Hexahydroxyflavone <=> S-Adenosyl-homocysteine + 2 H+ + 3,3',4',5,7-Pentahydroxy-8-methoxyflavone (rxn03049; conditional)
4-Carboxy-4-hydroxy-2-oxoadipate <=> H2O + 4-Carboxy-2-hydroxy-cis,cis-muconate (rxn03050; conditional)
NAD + (+/-)-6-Hydroxy-3-oxo-alpha-ionol <=> NADH + H+ + (+/-)-6-Hydroxy-3-oxo-alpha-ionone (rxn03053; gapfilling)
Parapyruvate <=> H2O + 4-Carboxy-2-oxo-4-pentanoate (rxn03054; gapfilling)
S-Adenosyl-L-methionine + N-Benzoyl-4-hydroxyanthranilate <=> S-Adenosyl-homocysteine + H+ + N-Benzoyl-4-O-methoxyanthranilate (rxn03058; conditional)
S-Adenosyl-L-methionine + Nalpha,Nalpha-Dimethyl-L-histidine <=> S-Adenosyl-homocysteine + H+ + Hercynine (rxn03065; conditional)
  requires: dimethylhistidine N-methyltransferase (EC 2.1.1.44)
H2O + NADP + 4-Carboxy-2-hydroxymuconate semialdehyde <=> NADPH + 2 H+ + 4-Carboxy-2-hydroxy-cis,cis-muconate (rxn03078; conditional)
  requires: 2-hydroxy-4-carboxymuconate semialdehyde hemiacetal dehydrogenase (EC 1.1.1.312)

These steps belong to the pathway Other reactions. (part 1 of 37)